Possible Homo sapiens genes, matched automatically to the figure's text: TSC2, TSC1, EIF4E

Caption: AMPK activation phosphorylates TSCs at Ser 1227 and 1345 leading to the inhibition of mTORC1. This is shown in the figure as an uncoupling of mTORC1 from Trk signaling via phosphorylation of TSC1/2 by AMPK. AMPK activation also phosphorylates Braf (Raf) at Ser 729 leading to inhibition of ERK signaling. Again, this is shown in the figure by an uncoupling of Raf/Mek signaling to ERK, MNK and eIF4E via phosphorylation of Raf at Ser 729. Finally, AMPK phosphorylates IRS1 at Ser 789 leading to further inhibition of tyrosine kinase receptor signaling.
Paper: Commonalities between pain and memory mechanisms and their meaning for understanding chronic pain. Theodore J Price, et al. Prog Mol Biol Transl Sci. ;131:409-434. PMC4664460, F3
Pathway figure: Commonalities between pain and memory mechanisms and their meaning for understanding chronic pain
